Reaction catalysed:
- 2 oxidized [azurin] + arsenite + H2O = 2 reduced [azurin] + arsenate + 3 H(+)
Rhea reactions: 2 oxidized [azurin] + arsenite + H2O = 2 reduced [azurin] + arsenate + 3 H(+) (RHEA:18701)
Cofactors recorded on its proteins: [3Fe-4S] cluster (2), Mo-bis(molybdopterin guanine dinucleotide) (2), [2Fe-2S] cluster (2)

Swiss-Prot proteins (4 in 2 organisms):
- Alcaligenes faecalis: aioA (Q7SIF4), aioB (Q7SIF3)
- Herminiimonas arsenicoxydans: aioA (Q8GGJ6), aioB (Q8GGJ7)

This is EC 1.20.9.1, arsenate reductase (azurin).
Other names: arsenite oxidase
Class: Oxidoreductases (EC 1.-.-.-) > Acting on phosphorus or arsenic in donors (EC 1.20.-.-) > With a copper protein as acceptor (EC 1.20.9.-)
Comments:
- The enzyme also uses a c-type cytochrome or O2 as acceptors.
- Formerly EC 1.20.98.1.
